Renin-Angiotensin System regulation of mitochondrial gene regulation following injury to dopaminergic neurons enabled by agtr1a Drer
Organism: Danio rerio
Type: Gene Ontology causal activity model

Activities:
1. activity of agtr1a [mutant phenotype: PMID 34550070]
   is causally upstream of or within brain renin-angiotensin system [mutant phenotype: PMID 34550070]

Gene products: agtr1a